Reaction: Menadione + Reduced DHOD <-> Oxidized DHOD-menadiol complex (SABIO-RK)

Escherichia coli: dihydroorotate dehydrogenase (quinone) (EC 1.3.5.2), pyrD (P0A7E1). Source: Insight into the chemistry of flavin reduction and oxidation in Escherichia coli dihydroorotate dehydrogenase obtained by rapid reaction studies (PMID 11284694).
  Reduced DHOD + Menadione => Oxidized DHOD-menadiol complex; cofactor Riboflavin-5-phosphate